MNXR184586: reaction in the MetaNetX namespace

Reaction: S-adenosyl-L-homocysteine + diphosphate + an R-Hmp-MeVal-Phe-MePhe-Pro-alle-MeVal-Leu-MeVal-[acp] + H(+) + NADP(+) + AMP + H2O = S-adenosyl-L-methionine + an R-Hmp-MeVal-Phe-MePhe-Pro-alle-MeVal-Leu-[acp] + L-valine + ATP + O2 + NADPH
Mass and charge balanced.
Compounds:
- S-adenosyl-L-homocysteine (MNXM1102167; chebi:57856), C14H20N6O5S, charge 0, SMILES NC1=NC=NC2=C1N=CN2[C@@H]1O[C@H](CSCC[C@H]([NH3+])C(=O)[O-])[C@@H](O)[C@H]1O
- diphosphate (MNXM11; chebi:33019), HO7P2, charge -3, SMILES [H]OP(=O)([O-])OP(=O)([O-])[O-]
- an R-Hmp-MeVal-Phe-MePhe-Pro-alle-MeVal-Leu-MeVal-[acp] (MNXM148189; metacycM:CPD-17924), C74H117N11O19PS*2, charge -1, SMILES [*]N[C@@H](COP(=O)([O-])OCC(C)(C)[C@@H](O)C(=O)NCCC(=O)NCCSC(=O)[C@@H](N(C)C(=O)[C@H](CC(C)C)NC(=O)[C@H](C(C)C)N(C)C(=O)[C@@H](NC(=O)[C@@H]1CCCN1C(=O)[C@H](CC1=CC=CC=C1)N(C)C(=O)[C@H](CC1=CC=CC=C1)NC(=O)[C@H](C(C)C)N(C)C(=O)C(O)[C@@H](C)CC)[C@H](C)CC)C(C)(C)O)C([*])=O
- H(+) (MNXM1; mnx:PROTON), H, charge 1, SMILES [H+]
- NADP(+) (MNXM5; chebi:58349), C21H25N7O17P3, charge -3, SMILES NC(=O)C1=CC=C[N+]([C@@H]2O[C@H](COP(=O)([O-])OP(=O)([O-])OC[C@H]3O[C@@H](N4C=NC5=C4N=CN=C5N)[C@H](OP(=O)([O-])[O-])[C@@H]3O)[C@@H](O)[C@H]2O)=C1
- AMP (MNXM728294; chebi:456215), C10H12N5O7P, charge -2, SMILES NC1=NC=NC2=C1N=CN2[C@@H]1O[C@H](COP(=O)([O-])[O-])[C@@H](O)[C@H]1O
- H2O (WATER; mnx:WATER), H2O, charge 0, SMILES [H]O[H]
- S-adenosyl-L-methionine (MNXM1363767; chebi:59789), C15H23N6O5S, charge 1, SMILES C[S+](CC[C@H]([NH3+])C(=O)[O-])C[C@H]1O[C@@H](N2C=NC3=C2N=CN=C3N)[C@H](O)[C@@H]1O
- an R-Hmp-MeVal-Phe-MePhe-Pro-alle-MeVal-Leu-[acp] (MNXM148188; metacycM:CPD-17923), C68H106N10O17PS*2, charge -1, SMILES [*]N[C@@H](COP(=O)([O-])OCC(C)(C)[C@@H](O)C(=O)NCCC(=O)NCCSC(=O)[C@H](CC(C)C)NC(=O)[C@H](C(C)C)N(C)C(=O)[C@@H](NC(=O)[C@@H]1CCCN1C(=O)[C@H](CC1=CC=CC=C1)N(C)C(=O)[C@H](CC1=CC=CC=C1)NC(=O)[C@H](C(C)C)N(C)C(=O)C(O)[C@@H](C)CC)[C@H](C)CC)C([*])=O
- L-valine (MNXM199; chebi:57762), C5H11NO2, charge 0, SMILES CC(C)[C@H]([NH3+])C(=O)[O-]
- ATP (MNXM3; chebi:30616), C10H12N5O13P3, charge -4, SMILES NC1=NC=NC2=C1N=CN2[C@@H]1O[C@H](COP(=O)([O-])OP(=O)([O-])OP(=O)([O-])[O-])[C@@H](O)[C@H]1O
- O2 (MNXM735438; chebi:15379), O2, charge 0, SMILES O=O
- NADPH (MNXM738702; chebi:57783), C21H26N7O17P3, charge -4, SMILES NC(=O)C1=CN([C@@H]2O[C@H](COP(=O)([O-])OP(=O)([O-])OC[C@H]3O[C@@H](N4C=NC5=C4N=CN=C5N)[C@H](OP(=O)([O-])[O-])[C@@H]3O)[C@@H](O)[C@H]2O)C=CC1
EC numbers: 6.3.2

The same reaction in each source database:
- MetaCyc RXN-16645: S-adenosyl-L-methionine + an R-Hmp-MeVal-Phe-MePhe-Pro-alle-MeVal-Leu-[acp] + ATP + L-valine + NADPH + dioxygen => an R-Hmp-MeVal-Phe-MePhe-Pro-alle-MeVal-Leu-MeVal-[acp] + AMP + diphosphate + S-adenosyl-L-homocysteine + NADP+ + H2O + H+
- ModelSEED rxn42396: ATP + NADPH + O2 + S-Adenosyl-L-methionine + L-Valine + CPD-17923 = H2O + NADP + PPi + AMP + S-Adenosyl-homocysteine + 2 H+ + CPD-17924
